An enzyme

Reaction:
- dTDP-4-dehydro-6-deoxy-alpha-D-glucopyranose = dTDP-3-dehydro-6-deoxy-alpha-D-galactopyranose

Reactions in KEGG:
- dTDP-4-oxo-6-deoxy-D-glucose <=> dTDP-3-dehydro-6-deoxy-alpha-D-galactopyranose (R09904)

Substrates:
- dTDP-4-dehydro-6-deoxy-alpha-D-glucopyranose

Products:
- dTDP-3-dehydro-6-deoxy-alpha-D-galactopyranose

Pathways:
- Polyketide sugar unit biosynthesis (map00523)
- O-Antigen nucleotide sugar biosynthesis (map00541)
- Metabolic pathways (map01100)
- Biosynthesis of secondary metabolites (map01110)

Name of this enzyme: TDP-4-oxo-6-deoxy-alpha-D-glucose-3,4-oxoisomerase (dTDP-3-dehydro-6-deoxy-alpha-D-galactopyranose-forming)
EC 5.3.2.3
Class: Isomerases > Intramolecular oxidoreductases > Interconverting keto- and enol-groups
Systematic name: dTDP-4-dehydro-6-deoxy-alpha-D-glucopyranose:dTDP-3-dehydro-6-deoxy-alpha-D-galactopyranose isomerase
Also called: dTDP-6-deoxy-hex-4-ulose isomerase; TDP-6-deoxy-hex-4-ulose isomerase; FdtA

Comment:
- The enzyme is involved in the biosynthesis of dTDP-3-acetamido-3,6-dideoxy-alpha-D-galactose. Four moieties of alpha-D-rhamnose and two moities of 3-acetamido-3,6-dideoxy-alpha-D-galactose form the repeating unit of the glycan chain in the S-layer of the bacterium Aneurinibacillus thermoaerophilus.

Orthologs:
- TDP-4-oxo-6-deoxy-alpha-D-glucose-3,4-oxoisomerase (fdtA, K20679)

History:
- EC 5.3.2.3 created 2011

References:
- Pfoestl A et al. Biosynthesis of dTDP-3-acetamido-3,6-dideoxy-alpha-D-galactose in Aneurinibacillus thermoaerophilus L420-91T. J Biol Chem 278:26410-7 (2003) PMID:12740380
- Davis ML et al. The x-ray structure of dTDP-4-keto-6-deoxy-D-glucose-3,4-ketoisomerase. J Biol Chem 282:19227-36 (2007) PMID:17459872
